# 4-chlorobenzoyl-CoA dehalogenase
KEGG ortholog K14418
Symbol: fcbB
EC: 3.8.1.7

## Reactions catalysed
* 4-Chlorobenzoyl-CoA + H2O <=> 4-Hydroxybenzoyl-CoA + Cl- + H+ (R04101)
* 4-Fluorobenzoyl-CoA + H2O <=> 4-Hydroxybenzoyl-CoA + Hydrofluoric acid (R08118)

## Pathways
* Fluorobenzoate degradation (map00364)
* Microbial metabolism in diverse environments (map01120)

## Functional classification
* Enzymes > 3. Hydrolases > 3.8  Acting on halide bonds > 3.8.1  In carbon-halide compounds > 3.8.1.7  4-chlorobenzoyl-CoA dehalogenase

## Cross-references
* GO: 0018787

## References
* Chae JC et al. Identification of genes coding for hydrolytic dehalogenation in the metagenome derived from a denitrifying 4-chlorobenzoate degrading consortium. FEMS Microbiol Lett 281:203-9 (2008) doi:10.1111/j.1574-6968.2008.01106.x
* Dunaway-Mariano D and Babbitt PC. On the origins and functions of the enzymes of the 4-chlorobenzoate to 4-hydroxybenzoate converting pathway. Biodegradation 5:259-76 (1994) PMID:7765837
* Chang KH et al. Isolation and characterization of the three polypeptide components of 4-chlorobenzoate dehalogenase from Pseudomonas sp. strain CBS-3. Biochemistry 31:5605-10 (1992) PMID:1610806
